Class: enzyme

Ligands:
Approved drug: sildenafil (inhibitor, inhibition; pIC50 7.4; human; PMID 23137303)
PDE4 inhibitor 16 (inhibitor, inhibition; pIC50 5.5; human; PMID 31099559)

Target: phosphodiesterase 6C
Family: Phosphodiesterases, 3',5'-cyclic nucleotide (PDEs)
Genes: human PDE6C; mouse Pde6c; rat Pde6c